Organisms with evidence: Fischerella ambigua UTEX 1903, Fischerella muscicola UTEX 1829, bacterium
Source: MetaCyc
The source copy stores no step order; order and directions below are inferred from shared metabolites.

Steps:
1. L-tryptophan + D-ribulose 5-phosphate => (2S)-3-(1H-indol-3-yl)-2-isocyanopropanoate + hydroxyacetone + phosphate + formaldehyde + H2O + H+ (EC 4.1.99.25)
   enzyme: L-tryptophan isonitrile synthase [Fischerella ambigua UTEX 1903], encoded by ambI2 (V5TES5), ambI1 (V5TF65)
   enzyme: L-tryptophan isonitrile synthase [Fischerella muscicola UTEX 1829], encoded by fimH1 (A0A1L1VVZ0)
   enzyme: L-tryptophan isonitrile synthase [bacterium], encoded by isnA (Q108L3)
2. (2S)-3-(1H-indol-3-yl)-2-isocyanopropanoate + 2-oxoglutarate + oxygen + H+ => 3-[(Z)-2-isocyanoethenyl]-1H-indole + succinate + 2 CO2 + H2O (EC 1.14.20.11)
   enzyme: L-tryptophan isonitrile desaturase/decarboxylase (3-[(Z)-2-isocyanoethenyl]-1H-indole-forming) [Fischerella ambigua UTEX 1903], encoded by ambI3 (V5TD18); cofactors: Fe2+
   enzyme: L-tryptophan isonitrile desaturase/decarboxylase (3-[(Z)-2-isocyanoethenyl]-1H-indole-forming) [Fischerella muscicola UTEX 1829], encoded by fimH3 (A0A1L1VVY9)
3. 3-[(Z)-2-isocyanoethenyl]-1H-indole + geranyl diphosphate => 3-geranyl-3-[(Z)-2-isocyanoethenyl]-1H-indole + diphosphate (EC 2.5.1.146)
   enzyme: 3-[(Z)-2-isocyanoethenyl]-1H-indole geranyltransferase [Fischerella muscicola UTEX 1829], encoded by fimD (A0A1L1VVZ8)
   enzyme: 3-[(Z)-2-isocyanoethenyl]-1H-indole geranyltransferase [Fischerella ambigua UTEX 1903], encoded by famD2 (V5TDZ4)
4. 3-geranyl-3-[(Z)-2-isocyanoethenyl]-1H-indole => hapalindole H (EC 5.5.1.31)
   enzyme: hapalindole H synthase [Fischerella ambigua UTEX 1903], encoded by famC3 (A0A076N8Z0) + famC2 (V5TD11)

Genes (10): ambI2, fimH1, isnA, ambI1, ambI3, fimH3, fimD, famD2, famC3, famC2

Pathway name: hapalindole H biosynthesis

Identifier: PWY-7957
Pathway class: Toxin Biosynthesis
Expected taxonomic range: Hapalosiphonaceae
Key reactions: hapalindole H synthase
